APOBEC2 (apolipoprotein B mRNA editing enzyme, catalytic polypeptide-like 2)
Signalling relations curated in SPIKE. Organism: Homo sapiens.

- Interacts with: HLA-B (IP) [PMID 17353931]